NFE2/Nrf2 repression leads to Activation of inflammation pathway
Key event relationship 3035, AOP-Wiki
Upstream event: NFE2/Nrf2 repression
Downstream event: Activation of inflammation pathway

Part of:
- Nrf2 inhibition leading to vascular disrupting effects via inflammation pathway (AOP 507)